CLTRN (Homo sapiens): relations recorded in Comparative Toxicogenomics Database
This database curates links between chemicals and genes. Its gene-to-gene pairs are inferred by rule, often only because both genes are linked to the same chemical, so the cited papers may not show a direct effect.

CLTRN has its expression controlled by NOG [PMID 27188386]; TGFB1 [PMID 30165855].
CLTRN has its state changed by AQP7 [PMID 11972053, 32406909]; AQP9 [PMID 11972053, 19341753, 32406909]; AS3MT [PMID 28537708, 32406909]; CTSL [PMID 23968587, 32406909]; GSTO1 [PMID 16930657, 32406909]; PNP [PMID 12928150, 19248796, 32406909]; SLCO1B1 [PMID 16479312, 32406909].
CLTRN is affected by 17beta-estradiol [PMID 19167446, 20106945, 30165855, 32622090]; CGP 52608 [PMID 28238834]; N(alpha)-methyl-L-tryptophan [PMID 31054353]; acrylamide [PMID 32763439]; aflatoxin B1 [PMID 20106945, 21632981, 21641981, 22100608, 27153756]; all-trans-retinoic acid [PMID 21934132]; arsenite(3-) [PMID 32406909]; benzo[a]pyrene [PMID 20106945, 21632981, 27195522, 27901495]; benzo[e]pyrene [PMID 30157460]; bis(2-chloroethyl) sulfide [PMID 25102026]; bisphenol F [PMID 31601247]; butanal [PMID 26079696]; cadmium atom [PMID 24376830]; calcitriol [PMID 16002434]; cisplatin [PMID 27392435]; coumestrol [PMID 19167446]; cyclosporin A [PMID 20106945, 25562108, 27989131]; dorsomorphin [PMID 27188386]; fulvestrant [PMID 31601247]; methapyrilene [PMID 30157460]; methylarsonous acid [PMID 23876855]; nickel atom [PMID 25583101]; panobinostat [PMID 26272509, 27188386]; paracetamol [PMID 22230336]; perfluorooctane-1-sulfonic acid [PMID 18692542, 27153767].
CLTRN is affected by phenylmercury acetate [PMID 27188386]; propanal [PMID 26079696]; quercetin [PMID 21632981]; sodium arsenite [PMID 34032870, 37682722]; trichostatin A [PMID 24935251, 26272509, 27188386]; tris(2-butoxyethyl) phosphate [PMID 29024780]; valproic acid [PMID 23179753, 24383497, 24935251, 25979313, 26272509, 27188386 and 1 more].
CLTRN is in a complex with G3BP1; RORA.